Pathway: L-lysine biosynthesis via DAP pathway
Organism: Rickettsia massiliae (strain Mtu5)

Class: Amino-acid biosynthesis

Sub-pathway: (S)-tetrahydrodipicolinate from L-aspartate
Step 3 of 4: 4-hydroxy-tetrahydrodipicolinate synthase, gene dapA (RMA_0610), UniProt A8F1K3, EC 4.3.3.7
  L-aspartate 4-semialdehyde + pyruvate = (2S,4S)-4-hydroxy-2,3,4,5-tetrahydrodipicolinate + H2O + H(+) [RHEA:34171]
  Location: Cytoplasm
  Function: Catalyzes the condensation of (S)-aspartate-beta-semialdehyde [(S)-ASA] and pyruvate to 4-hydroxy-tetrahydrodipicolinate (HTPA).
  Evidence for the pathway: by sequence model

Sub-pathway: LL-2,6-diaminopimelate from (S)-tetrahydrodipicolinate (succinylase route)
Step 3 of 3: Succinyl-diaminopimelate desuccinylase, gene dapE (RMA_1358), UniProt A8F303, EC 3.5.1.18
  N-succinyl-(2S,6S)-2,6-diaminopimelate + H2O = (2S,6S)-2,6-diaminopimelate + succinate [RHEA:22608]
  Cofactors: Zn(2+), Co(2+)
  Evidence for the pathway: by sequence model

Sub-pathway: DL-2,6-diaminopimelate from LL-2,6-diaminopimelate
Step 1 of 1: Diaminopimelate epimerase, gene dapF (RMA_0596), UniProt A8F1I9, EC 5.1.1.7
  (2S,6S)-2,6-diaminopimelate = meso-2,6-diaminopimelate [RHEA:15393]
  Location: Cytoplasm
  Function: Catalyzes the stereoinversion of LL-2,6-diaminopimelate (L,L-DAP) to meso-diaminopimelate (meso-DAP), a precursor of L-lysine and an essential component of the bacterial peptidoglycan.
  Evidence for the pathway: by sequence model
